Selenious Acid
Homo sapiens, Comparative Toxicogenomics Database, MeSH D020887

Interactions in context:
- AQP9 protein results in increased uptake of Selenious Acid (PMID 28798983)
- arsenite inhibits the reaction [AQP9 protein results in increased uptake of Selenious Acid] (PMID 28798983)
- Carbonyl Cyanide p-Trifluoromethoxyphenylhydrazone inhibits the reaction [AQP9 protein results in increased uptake of Selenious Acid] (PMID 28798983)
- Nigericin inhibits the reaction [AQP9 protein results in increased uptake of Selenious Acid] (PMID 28798983)
- Phloretin inhibits the reaction [AQP9 protein results in increased uptake of Selenious Acid] (PMID 28798983)
- Selenious Acid inhibits the reaction [Dexamethasone binds to NR3C1 protein] (PMID 2298732)
- SLC4A1 protein results in increased uptake of Selenious Acid (PMID 32652143)

Effects on cell and tissue processes:
- Selenious Acid metabolite affects ATP biosynthetic process, in HCT116 Cells (PMID 35435491)
- Selenious Acid results in increased cell death, in Hep G2 Cells (PMID 26243445)
- [Cysteine co-treated with Selenious Acid] results in increased selenium compound metabolic process, in MCF-7 Cells (PMID 28070112)
- [[Cysteine co-treated with Selenious Acid] results in increased selenium compound metabolic process] which results in increased import of Selenium, in MCF-7 Cells (PMID 28070112)
